Organism: Homo sapiens
Specific function: Facilitative glucose transporter (By similarity). May have a specific function related to spermatogenesis.

Gene Ontology
Biological process: glucose transport; spermatogenesis; multicellular organismal development; cell differentiation
Cellular component: integral to membrane
Molecular function: glucose transmembrane transporter activity

Protein: Solute carrier family 2, facilitated glucose transporter member 14 (gene SLC2A14, UniProt Q8TDB8, HMDBP11763, locus 12p13.31); also called Glucose transporter type 14, GLUT-14